Automatic matches of the figure's words to Homo sapiens gene names (unchecked): LMNA, TMPO, UROS, DERA, NCAPG, RHAG, COMA, YWHAG, AHSP, AR, CA1

Caption: Pathway analysis of differentially expressed genes in SPCs of GATA2 deficiency. (A-C) Results in total CD34+ HSPCs. (D-E) Results in HSCs. (A) GSEA of differentially expressed genes in GATA2 deficiency compared with those in healthy donors. (B) A network of upregulated genes in cell cycle and heme metabolism in HSPCs of GATA2 deficiency. (C) A network of downregulated genes in B and T cell signaling and immune responses in HSPCs of GATA2 deficiency. (D) Lists of upregulated (top) and downregulated (bottom) genes in HSCs in GATA2 deficiency. (E) Networks of upregulated (top) and downregulated (bottom) genes in different pathways in HSCs in GATA2 deficiency. FDRq, false discovery rate q value; NES, normalized enrichment score.
Paper: Sequencing of RNA in single cells reveals a distinct transcriptome signature of hematopoiesis in GATA2 deficiency. Zhijie Wu, et al. Blood Adv. 2020 Jun 23;4(12):2702-2716. PMC7322959, F3
Pathway figure: Differentially expressed genes in SPCs of GATA2 deficiency
